MNXR200094: reaction in the MetaNetX namespace

Reaction: (+/-)-8-HEPE + Acceptor + H2O = a reduced two electron carrier + (5Z,8Z,11Z,14Z,17Z)-eicosapentaenoate + O2
Not balanced or not checked.

The same reaction in each source database:
- MetaCyc RXN-23513: (5Z,8Z,11Z,14Z,17Z)-icosapentaenoate + dioxygen + a reduced two electron carrier => 8-HEPE + H2O + an oxidized electron carrier
